Low molecular weight proteinuria with hypercalciuria and nephrocalcinosis
KEGG disease H02148
Category: Urinary system disease

Low molecular weight proteinuria with hypercalciuria and nephrocalcinosis is a form of X-linked hypercalciuric nephrolithiasis. It is renal proximal tubulopathy in Japanese children that has similarities to Dent disease. However, patients do not suffer from rickets or renal failure. Mutations of a renal chloride channel gene, CLCN5, have been reported.

[Genes]
  CLCN5 (chloride voltage-gated channel 5)

[Parent group]
  X-linked hypercalciuric nephrolithiasis

[Classification]
  Human diseases in ICD-11 classification > 16 Diseases of the genitourinary system > Diseases of the urinary system > GB90  Certain specified disorders of kidney or ureter

[Cross-references]
  ICD-11: GB90.4Y
  MeSH: C545036
  OMIM: 308990

[References]
  Scheinman SJ. X-linked hypercalciuric nephrolithiasis: clinical syndromes and chloride channel mutations. Kidney Int 53:3-17 (1998) PMID:9452994
  Lloyd SE et al. Idiopathic low molecular weight proteinuria associated with hypercalciuric nephrocalcinosis in Japanese children is due to mutations of the renal chloride channel (CLCN5). J Clin Invest 99:967-74 (1997) PMID:9062355
